# (R)-2-hydroxyacid:NAD+ oxidoreductase
KEGG reaction R05693

[Equation]
(S)-3-Sulfolactate + NAD+ <=> 3-Sulfopyruvate + NADH + H+

[Compounds]
* NAD+ (C00003, C21H28N7O14P2)
* NADH (C00004, C21H29N7O14P2)
* H+ (C00080, H)
* 3-Sulfopyruvate (C05528, C3H4O6S)
* (S)-3-Sulfolactate (C11499, C3H6O6S)

[Substrate-product pairs]
* NAD+ / NADH (RC00001)
* 3-Sulfopyruvate / (S)-3-Sulfolactate (RC00031)

[Pathways]
* Cysteine and methionine metabolism (map00270)
* Sulfoquinovose metabolism (map00566)
* Metabolic pathways (map01100)

[Enzymes]
* (S)-sulfolactate dehydrogenase (EC 1.1.1.310)

[Orthologs]
* (S)-sulfolactate dehydrogenase (slcC, K16843)

[Comment]
* see R05694(NADPH)

[Cross-references]
* RHEA: 28197
